SMAD6: pathway-derived functional interactions
Reactome functional interaction network. Organism: Homo sapiens.

- SMAD6 acts on [activation, same complex, same reaction, shared input] SMAD1.
- SMAD6 acts on [activation, same complex, shared input] SMAD5.
- SMAD6 acts on [activation] ATF2, GATA-4, NKX2-5.
- SMAD6 acts on [expression control] CDK6.
- SMAD6 inhibits (-) [inhibition] TAB1, TAB2.
- SMAD6 inhibits (-) and is acted on by [activation, inhibition, same complex, shared input] BMP2, BMPR1A, BMPR1B, BMPR2.
- SMAD6 inhibits (-) and is acted on by [activation, inhibition] BMP4, HJV, NUP214, RGMA, RGMB, XIAP.
- SMAD6 is acted on by [activation] TGFB1, TGFB2, TGFBR2.
- SMAD6 is acted on by [expression control] CEBPB, CREB1, TCF7L2.
- SMAD6 is functionally linked, without direction, to [activation, inhibition, shared input] SMAD4.
- SMAD6 is functionally linked, without direction, to [same complex, same reaction] MAP3K7.
- SMAD6 is functionally linked, without direction, to [same complex, shared input] ACVR2A, ACVR2B, BMP7, SMAD9.
- SMAD6 is functionally linked, without direction, to [same complex] SMURF1, SMURF2.